DPF1: pathway-derived functional interactions
Reactome functional interaction network. Organism: Homo sapiens.

- DPF1 acts on [catalysis] H3-3A, H3C1, H3C15, H4C1.
- DPF1 is acted on by [expression control] CTCF.
- DPF1 is functionally linked, without direction, to [same complex, shared input] ACTB, ACTL6A, ACTL6B, ARID1A, ARID1B, BCL11A, BCL11B, BCL7A, BCL7B, BCL7C, C19ORF84, CHD3, CHD4, DNMT3A, DNMT3L, HDAC1, HDAC2, MBD3, MITF, MTA1, MTA2, MTA3, PIWIL4, RBBP4, RBBP7, SMARCA2, SMARCA4, SMARCB1, SMARCC1, SMARCC2, SMARCD1, SMARCD3, SMARCE1, SPOCD1, SS18, SS18L1.
- DPF1 is functionally linked, without direction, to [same complex] SMARCD2.
- DPF1 is functionally linked, without direction, to [same reaction] IRF4, USF1.
- DPF1 is functionally linked, without direction, to [shared input] DPF2, PHF10.